EC 1.4.1.28: secondary-alkyl amine dehydrogenase [NAD(P)+] (BRENDA) (part 1 of 2)
Reaction: a secondary-alkyl amine + H2O + NAD(P)+ = a ketone + NH3 + NAD(P)H + H+
Class: Oxidoreductases > Acting on the CH-NH2 group of donors > With NAD+ or NADP+ as acceptor
Synonyms: AMDH, AmDH4, amine dehydrogenase, D187_009359, DapB_1, NAD+-dependent amine dehydrogenase, Pmob_1166
BRENDA pathways: alanine metabolism; glutamate and glutamine metabolism
KEGG pathways: Alanine, aspartate and glutamate metabolism; Microbial metabolism in diverse environments; Nitrogen metabolism; Taurine and hypotaurine metabolism
MetaCyc pathways: 4-aminobutanoate degradation V; GABA shunt I; L-alanine degradation II (to D-lactate); L-alanine degradation IV; L-arginine degradation XIV (oxidative Stickland reaction); L-glutamate biosynthesis II; L-glutamate degradation I; L-glutamate degradation V (via hydroxyglutarate); L-glutamate degradation X; L-glutamate degradation XI (reductive Stickland reaction); L-ornithine biosynthesis II; ethene biosynthesis IV (engineered); methylaspartate cycle

Lee, S.; Jeon, H.; Giri, P.; Lee, U.; Jung, H.; Lim, S.; Sarak, S.; Khobragade, T.; Kim, B.; Yun, H. The reductive amination of carbonyl compounds using native amine dehydrogenase from Laribacter hongkongensis (2021), Biotechnol. Bioprocess Eng., 26, 384-391 .
Organisms: Laribacter hongkongensis
Substrates and products: 3-methylbutanal + NH3 + NADH + H+ -> 3-methylbutan-1-amine + H2O + NAD+ (214% of the activity with cyclohexanone); acetophenone + NH3 + NADH + H+ -> (S)-alpha-methylbenzylamine + H2O + NAD+; benzaldehyde + NH3 + NAD(P)H + H+ -> benzylamine + H2O + NAD(P)+; benzaldehyde + NH3 + NADH + H+ -> benzylamine + H2O + NAD+ (10.4% of the activity with cyclohexanone); butan-2-one + NH3 + NADH + H+ -> 2-butylamine + H2O + NAD+ (5.5% of the activity with cyclohexanone); cyclohexanone + NH3 + NAD(P)H + H+ -> cyclohexylamine + H2O + NAD(P)+; cyclohexanone + NH3 + NADH + H+ -> cyclohexylamine + H2O + NAD+; cyclopentanone + NH3 + NADH + H+ -> cyclopentylamine + H2O + NAD+ (3.4% of the activity with cyclohexanone); isovaleraldehyde + NH3 + NAD(P)H + H+ -> 3-methylbutan-1-amine + H2O + NAD(P)+; poor substrates: linear aliphatic carbonyl compounds such as 3-heptanone, 2-pentanone as well as cyclopentanone
Cofactors: NADH
Specific activity: 170 µmol/min/mg (substrate cyclohexanone, pH not specified in the publication, temperature not specified in the publication); 364 µmol/min/mg (substrate isovaleraldehyde, pH not specified in the publication, temperature not specified in the publication)
Function: metabolism (in the docking analysis, cyclohexanone is well-orientated with -5.4 kcal/mol of binding energy and 3.16 A distance from the side chain of E104, key residue for interacting ammonia and substrate)
Subunits: x * 36800, SDS-PAGE, recombinant protein
pH optimum: 9
Crystal structure: homology modeling of structure. The coordination of the amine group to E108 holds the tetrahedral carbon of the substrate bearing the amine
Cloning: expression in Escherichia coli
Application: synthesis (reductive amination of cyclohexanone (up to 100 mM) into cyclohexylamine is performed with an AmDH and formate dehydrogenase system with more than 99% conversion using Escherichia coli whole cell as well as purified enzymes. Chiral amine are produced from the corresponding ketone using inexpensive ammonium formate as sole sacrificial agent and enzymes omega-transaminase, AmDH, and formate dehydrogenase); synthesis (reductive amination of cyclohexanone (up to 100 mM) into cyclohexylamine using transgenic Escherichia coli as whole-cell reactors as well as purified enzymes)
Names used: AMDH

Mayol, O.; David, S.; Darii, E.; Debard, A.; Mariage, A.; Pellouin, V.; Petit, J.-L.; Salanoubat, M.; de Berardinis, V.; Zaparucha, A.; Vergne-Vaxelaire, C. Asymmetric reductive amination by a wild-type amine dehydrogenase from the thermophilic bacteria Petrotoga mobilis (2016), Catal. Sci. Technol., 6, 7421-7428 .
Organisms: Petrotoga mobilis, Petrotoga mobilis DSM 10674
Substrates and products: 4-oxopentanoate + NH3 + NADH + H+ -> (4S)-4-aminopentanoate + NAD+ + H2O [Petrotoga mobilis, Petrotoga mobilis DSM 10674]; 4-oxopentanoate + NH3 + NADPH + H+ -> (4S)-4-aminopentanoate + H2O + NADP+ [Petrotoga mobilis, Petrotoga mobilis DSM 10674]; 5-oxohexanoate + NH3 + NADH + H+ -> (5S)-5-aminohexanoate + NAD+ + H2O [Petrotoga mobilis, Petrotoga mobilis DSM 10674]; 5-oxohexanoate + NH3 + NADH + H+ -> (5S)-5-aminohexanoate + H2O + NAD+ [Petrotoga mobilis, Petrotoga mobilis DSM 10674]; no substrates: acetophenone, cyclohexanone, penta-2-one or 2-aminopentan-2-one [Petrotoga mobilis, Petrotoga mobilis DSM 10674]
Cofactors: NADH (activity with NADH is 10 times higher than that with NADPH) [Petrotoga mobilis]; NADPH (activity with NADH is 10 times higher than that with NADPH) [Petrotoga mobilis]
Specific activity: 5.6 µmol/min/mg (substrate 5-oxohexanoate, pH 7.2, 25°C) [Petrotoga mobilis]; 51.9 µmol/min/mg (substrate 4-oxopentanoate, pH 7.2, 25°C) [Petrotoga mobilis]
Temperature optimum: 90 °C (activity of 0.7 U per milligram of protein) [Petrotoga mobilis]
Temperature range: 20 °C (hardly active at 20°C) [Petrotoga mobilis]; 60 °C (good activity) [Petrotoga mobilis]
Thermal stability: 60 °C (half-life 65 h) [Petrotoga mobilis]; 80 °C (half-life 30 min) [Petrotoga mobilis]
Storage: 30°C, stable for several days [Petrotoga mobilis]
Purification: purification by heat treatment without notable loss of material and activity [Petrotoga mobilis]; purified by heat treatment without notable loss of material and activity [Petrotoga mobilis]
Names used: AmDH4 [Petrotoga mobilis]; amine dehydrogenase [Petrotoga mobilis]

Itoh, N.; Yachi, C.; Kudome, T. Determining a novel NAD+-dependent amine dehydrogenase with a broad substrate range from Streptomyces Íirginiae IFO 12827 purification and characterization (2000), J. Mol. Catal. B, 10, 281-290 .
Organisms: Streptomyces virginiae, Streptomyces virginiae IFO 12827
Substrates and products: (R)-1-phenethylamine + H2O + NAD+ <=> acetophenone + NH3 + NADH + H+ [Streptomyces virginiae]; (R)-1-phenethylamine + NAD+ + H2O <=> phenylacetaldehyde + NH3 + NADH + H+ [Streptomyces virginiae, Streptomyces virginiae IFO 12827]; (R)-2-aminoheptane + NAD+ + H2O <=> 2-oxoheptane + NH3 + NADH + H+ [Streptomyces virginiae, Streptomyces virginiae IFO 12827]; (R)-2-butylamine + NAD+ + H2O <=> 2-oxobutane + NH3 + NADH + H+ [Streptomyces virginiae, Streptomyces virginiae IFO 12827]; (R,S)-2-amino-1-pentanol + NAD+ + H2O <=> 2-oxo-pentan-1-ol + NH3 + NADH + H+ [Streptomyces virginiae]; (R,S)-2-aminopentan-1-ol + H2O + NAD+ <=> 2-oxopentan-1-ol + NH3 + NADH + H+ [Streptomyces virginiae]; (S)-1-phenethylamine + H2O + NAD+ <=> acetophenone + NH3 + NADH + H+ [Streptomyces virginiae]; (S)-1-phenethylamine + NAD+ + H2O <=> phenylacetaldehyde + NH3 + NADH + H+ [Streptomyces virginiae]; (S)-2-amino-1-butanol + NAD+ + H2O <=> 2-oxo-butan-1-ol + NH3 + NADH + H+ [Streptomyces virginiae]; (S)-2-amino-3-methyl-1-butanol + NAD+ + H2O <=> 2-oxo-3-methylbutan-1-ol + NH3 + NADH + H+ [Streptomyces virginiae]; (S)-2-amino-3-methylbutan-1-ol + H2O + NAD+ <=> 3-methyl-2-oxobutan-1-ol + NH3 + NADH + H+ [Streptomyces virginiae]; (S)-2-aminobutan-1-ol + H2O + NAD+ <=> 2-oxobutan-1-ol + NH3 + NADH + H+ [Streptomyces virginiae]; (S)-2-aminoheptane + NAD+ + H2O <=> 2-oxoheptane + NH3 + NADH + H+ [Streptomyces virginiae]; (S)-2-butylamine + H2O + NAD+ <=> 2-oxobutane + NH3 + NADH + H+ [Streptomyces virginiae]; (S)-2-butylamine + NAD+ + H2O <=> 2-oxobutane + NH3 + NADH + H+ [Streptomyces virginiae]; (S)-isoleucinol + H2O + NAD+ <=> ? + NH3 + NADH + H+ [Streptomyces virginiae]; (S)-isoleucinol + NAD+ + H2O <=> 2-oxo-3-methylpentan-1-ol + NH3 + NADH + H+ [Streptomyces virginiae]; (S)-leucinol + H2O + NAD+ <=> ? + NH3 + NADH + H+ [Streptomyces virginiae]; (S)-leucinol + NAD+ + H2O <=> 2-oxo-5-methylpentan-1-ol + NH3 + NADH + H+ [Streptomyces virginiae]; (S)-methioninol + H2O + NAD+ <=> ? + NH3 + NADH + H+ [Streptomyces virginiae]; (S)-methioninol + NAD+ + H2O <=> 2-oxo-3-methylpentan-1-ol + NH3 + NADH + H+ [Streptomyces virginiae]; 2-amino-1-propanol + H2O + NAD+ <=> 1-hydroxyacetone + NH3 + NADH + H+ [Streptomyces virginiae]; 2-aminocyclohexanol + NAD+ + H2O <=> 2-oxo-cyclohexanol + NH3 + NADH + H+ [Streptomyces virginiae]; 2-aminopentane + H2O + NAD+ <=> 2-oxopentane + NH3 + NADH + H+ [Streptomyces virginiae]; 2-aminopentane + NAD+ + H2O <=> 2-oxopentane + NH3 + NADH + H+ [Streptomyces virginiae]; 2-oxopropanoate + NH3 + NADH + H+ <=> D,L-alanine + H2O + NAD+ [Streptomyces virginiae]; 3-acetyl-1-propanol + NH3 + NADH + H+ <=> 3-aminobutan-1-ol + H2O + NAD+ [Streptomyces virginiae]; 3-aminopentane + H2O + NAD+ <=> 3-oxopentane + NH3 + NADH + H+ [Streptomyces virginiae]; 3-aminopentane + NAD+ + H2O <=> 3-oxopentane + NH3 + NADH + H+ [Streptomyces virginiae]; 3-hydroxy-2-butanone + NH3 + NADH + H+ <=> 3-amino-butan-2-ol + NAD+ + H2O [Streptomyces virginiae]; 3-hydroxy-2-butanone + NH3 + NADH + H+ <=> 3-aminobutan-2-ol + H2O + NAD+ [Streptomyces virginiae]; 4-hydroxy-2-butanone + NH3 + NADH + H+ <=> 3-amino-butan-1-ol + NAD+ + H2O [Streptomyces virginiae]; 4-hydroxy-2-butanone + NH3 + NADH + H+ <=> 3-aminobutan-1-ol + H2O + NAD+ [Streptomyces virginiae]; 4-hydroxyhexan-3-one + NH3 + NADH + H+ <=> 4-aminohexanan-3-ol + NAD+ + H2O [Streptomyces virginiae]; 4-phenylbutan-2-one + NH3 + NADH + H+ <=> 4-phenylbutan-2-amine + NAD+ + H2O [Streptomyces virginiae]; 5-hydroxyoctan-4-one + NH3 + NADH + H+ <=> 5-aminooctan-4-ol + NAD+ + H2O [Streptomyces virginiae]; 5-hydroxypentan-2-one + NH3 + NADH + H+ <=> 5-aminopentan-1-ol + H2O + NAD+ [Streptomyces virginiae]; acetaldehyde + NH3 + NADH + H+ <=> ethylamine + NAD+ + H2O [Streptomyces virginiae]; acetaldehyde + NH3 + NADH + H+ <=> ethylamine + H2O + NAD+ [Streptomyces virginiae]; acetophenone + NH3 + NADH + H+ <=> 1-phenylethan-1-amine + NAD+ + H2O [Streptomyces virginiae]; aspartate + H2O + NAD+ <=> ? + NH3 + NADH + H+ [Streptomyces virginiae]
Substrates and products: benzaldehyde + NH3 + NADH + H+ <=> benzylamine + H2O + NAD+ [Streptomyces virginiae]; benzaldehyde + NH3 + NADH + H+ <=> benzylamine + NAD+ + H2O [Streptomyces virginiae]; benzylamine + H2O + NAD+ <=> benzaldehyde + NH3 + NADH + H+ [Streptomyces virginiae]; benzylamine + NAD+ + H2O <=> benzaldehyde + NH3 + NADH + H+ [Streptomyces virginiae]; butan-2-one + NH3 + NADH + H+ <=> 2-aminobutane + NAD+ + H2O [Streptomyces virginiae]; butan-2-one + NH3 + NADH + H+ <=> 2-aminobutane + H2O + NAD+ [Streptomyces virginiae]; butanal + NH3 + NADH + H+ <=> n-butylamine + NAD+ + H2O [Streptomyces virginiae]; butanal + NH3 + NADH + H+ <=> butylamine + H2O + NAD+ [Streptomyces virginiae]; D-alanine + H2O + NAD+ <=> 2-oxopropanoate + NH3 + NADH + H+ [Streptomyces virginiae]; D-alanine + NAD+ + H2O <=> 2-oxopropanoate + NH3 + NADH + H+ [Streptomyces virginiae]; D-aspartate + H2O + NAD+ <=> 2-oxobutanedioate + NH3 + NADH + H+ [Streptomyces virginiae]; D-glutamate + H2O + NAD+ <=> 2-oxopentanedioate + NH3 + NADH + H+ [Streptomyces virginiae]; D-glutamate + NAD+ + H2O <=> 2-oxopentanedioic acid + NH3 + NADH + H+ [Streptomyces virginiae]; D-serine + NAD+ + H2O <=> 3-hydroxy-2-oxopropanoate + NH3 + NADH + H+ [Streptomyces virginiae]; dihydroxyacetone + NH3 + NADH + H+ <=> serinol + NAD+ + H2O [Streptomyces virginiae]; dihydroxyacetone + NH3 + NADH + H+ -> serinol + H2O + NAD+ [Streptomyces virginiae]; ethylamine + NAD+ + H2O <=> acetaldehyde + NH3 + NADH + H+ [Streptomyces virginiae]; hexan-2-one + NH3 + NADH + H+ <=> 2-aminohexane + NAD+ + H2O [Streptomyces virginiae]; hexanal + NH3 + NADH + H+ <=> n-hexylamine + NAD+ + H2O [Streptomyces virginiae]; hydroxyacetone + NH3 + NADH + H+ <=> 2-aminopropan-1-ol + NAD+ + H2O [Streptomyces virginiae]; hydroxyacetone + NH3 + NADH + H+ <=> 1-aminopropanone + H2O + NAD+ [Streptomyces virginiae]; L-alanine + H2O + NAD+ <=> 2-oxopropanoate + NH3 + NADH + H+ [Streptomyces virginiae]; L-alanine + NAD+ + H2O <=> 2-oxopropanoate + NH3 + NADH + H+ [Streptomyces virginiae]; L-aspartate + H2O + NAD+ <=> 2-oxobutanedioate + NH3 + NADH + H+ [Streptomyces virginiae]; L-aspartate + NAD+ + H2O <=> 2-oxobutanedioic acid + NH3 + NADH + H+ [Streptomyces virginiae]; L-glutamate + H2O + NAD+ <=> 2-oxopentanedioate + NH3 + NADH + H+ [Streptomyces virginiae]; L-glutamate + NAD+ + H2O <=> 2-oxopentanedioic acid + NH3 + NADH + H+ [Streptomyces virginiae]; L-serine + NAD+ + H2O <=> 2-oxopentanedioic acid + NH3 + NADH + H+ [Streptomyces virginiae]; methylamin + NAD+ + H2O <=> formaldehyde + NH3 + NADH + H+ [Streptomyces virginiae]; enzyme catalyzes the reversible oxidative deaminations of amines and also amino alcohols and amino acids [Streptomyces virginiae, Streptomyces virginiae IFO 12827]; catalyzes the reversible oxidative deaminations of amines but also amino alcohols and amino acids [Streptomyces virginiae, Streptomyces virginiae IFO 12827]; n-butylamine + NAD+ + H2O <=> butanal + NH3 + NADH + H+ [Streptomyces virginiae]; n-hexylamine + NAD+ + H2O <=> hexanal + NH3 + NADH + H+ [Streptomyces virginiae]; n-octylamine + NAD+ + H2O <=> octanal + NH3 + NADH + H+ [Streptomyces virginiae]; n-propylamine + NAD+ + H2O <=> propanal + NH3 + NADH + H+ [Streptomyces virginiae]; pentan-2-one + NH3 + NADH + H+ <=> 2-aminopentane + NAD+ + H2O [Streptomyces virginiae]; pentan-2-one + NH3 + NADH + H+ <=> 2-aminopentane + H2O + NAD+ [Streptomyces virginiae]; phenethylamine + H2O + NAD+ <=> acetophenone + NH3 + NADH + H+ [Streptomyces virginiae]; propionaldehyde + NH3 + NADH + H+ <=> n-propylamine + NAD+ + H2O [Streptomyces virginiae]; serinol + H2O + NAD+ <=> dihydroxyacetone + NH3 + NADH + H+ [Streptomyces virginiae]; serinol + NAD+ + H2O <=> dihydroxyacetone + NH3 + NADH + H+ [Streptomyces virginiae]
Cofactors: enzyme does not require artificial electron acceptors such as phenazine methosulfate [Streptomyces virginiae]; NAD+ (enzyme is dependent on NAD+ or NADH) [Streptomyces virginiae]; NAD+ (dependent on NAD+ or NADH) [Streptomyces virginiae]; NADH (enzyme is dependent on NAD+ or NADH) [Streptomyces virginiae]; NADH (dependent on NAD+ or NADH) [Streptomyces virginiae]; NADP+ (substrate serinol, 13% of the activity with NAD+) [Streptomyces virginiae]; NADP+ (about 13% of the activity with NAD+) [Streptomyces virginiae]; NADPH (substrate dihydroxyacetone, 8.5% of the activity with NAD+) [Streptomyces virginiae]; NADPH (about 8.5% of the activity with NADH) [Streptomyces virginiae]
KM: 0.022 mM for NADH (pH 9, 25°C) [Streptomyces virginiae]; 0.022 mM for NADH (pH 7, 25°C) [Streptomyces virginiae]; 0.84 mM for NAD+ (pH 8, 25°C) [Streptomyces virginiae]; 0.84 mM for NAD+ (pH 9, 25°C) [Streptomyces virginiae]; 2.2 mM for dihydroxyacetone (pH 9, 25°C) [Streptomyces virginiae]; 2.2 mM for dihydroxyacetone (pH 7, 25°C) [Streptomyces virginiae]; 4 mM for serinol (pH 8, 25°C) [Streptomyces virginiae]; 4 mM for serinol (pH 9, 25°C) [Streptomyces virginiae]; 26.5 mM for NH3 (pH 9, 25°C) [Streptomyces virginiae]; 26.5 mM for NH3 (pH 7, 25°C) [Streptomyces virginiae]
Localisation: soluble [Streptomyces virginiae]
Subunits: dimer (2 * 46000, SDS-PAGE) [Streptomyces virginiae]
Molecular weight: 95000 Da (gel filtration) [Streptomyces virginiae]
pH optimum: 6.5-7 (amination reaction) [Streptomyces virginiae]; 6.5-7 (aminating reaction) [Streptomyces virginiae]; 10 (deaminating reaction) [Streptomyces virginiae]
Temperature optimum: 30 °C [Streptomyces virginiae]
Thermal stability: 30 °C (30 min, pH 7, 55% residual activity) [Streptomyces virginiae]; 30 °C (30 min, 55% residual ativity) [Streptomyces virginiae]; 40 °C (30 min, pH 7, 25% residual activity) [Streptomyces virginiae]; 40 °C (30 min, 25% residual ativity) [Streptomyces virginiae]; 45 °C (30 min, pH 7, 0% residual activity) [Streptomyces virginiae]
Purification: from cell-free extract by sequential column chromatography [Streptomyces virginiae]; from the cell-free extract by sequential column chromatography [Streptomyces virginiae]
Names used: AMDH [Streptomyces virginiae]; NAD+-dependent amine dehydrogenase [Streptomyces virginiae]

Mayol, O.; Bastard, K.; Beloti, L.; Frese, A.; Turkenburg, J.P.; Petit, J.-L.; Mariage, A.; Debard, A.; Pellouin, V.; Perret, A.; de Berardinis, V.; Zaparucha, A.; Grogan, G.; Vergne-Vaxelaire, C. A family of native amine dehydrogenases for the asymmetric reductive amination of ketones (2019), Nat. Catal., 2, 324 .
Organisms: Cystobacter fuscus, Cystobacter fuscus DSM 2262, Microbacterium sp. MA1, Mycolicibacterium smegmatis, Petrotoga mobilis, Petrotoga mobilis DSM 10674
Protein: D187_009359 (S9Q235) [Cystobacter fuscus, Cystobacter fuscus DSM 2262]; C3UMY1 [Microbacterium sp. MA1]; A0A8B4R7U8 [Mycolicibacterium smegmatis]; Pmob_1166 (A9BHL2) [Petrotoga mobilis, Petrotoga mobilis DSM 10674]
Natural substrates and products: (2R)-2-amino-4-oxopentanoate + NH3 + NADH + H+ -> (2R,4S)-2,4-diaminopentanoate + NAD+ + H2O [Petrotoga mobilis, Petrotoga mobilis DSM 10674]; pentan-2-one + NH3 + NADH + H+ -> pentan-2-amine + NAD+ + H2O (no substrate of wild-type, but substrate of mutants carrying substitution R161M) [Petrotoga mobilis, Petrotoga mobilis DSM 10674]
Substrates and products: 1-cyclohexylethan-1-one + NH3 + NADH + H+ -> 1-cyclohexylethyl-1-amine + NAD+ + H2O [Mycolicibacterium smegmatis, Cystobacter fuscus, Microbacterium sp. MA1, Cystobacter fuscus DSM 2262]; 1-indanone + NH3 + NADH + H+ -> 1-indanamine + NAD+ + H2O [Mycolicibacterium smegmatis, Cystobacter fuscus, Microbacterium sp. MA1, Cystobacter fuscus DSM 2262]; 2-cyclohexen-1-one + NH3 + NADH + H+ -> 2-cyclohexen-1-amine + NAD+ + H2O [Mycolicibacterium smegmatis, Cystobacter fuscus, Microbacterium sp. MA1, Cystobacter fuscus DSM 2262]; 2-methylbutanal + NH3 + NADH + H+ -> 2-methylbutan-1-amine + NAD+ + H2O [Mycolicibacterium smegmatis, Cystobacter fuscus, Microbacterium sp. MA1, Cystobacter fuscus DSM 2262]; 2-methylcyclohexanone + NH3 + NADH + H+ -> 2-methylcyclohexylamine + NAD+ + H2O [Mycolicibacterium smegmatis, Cystobacter fuscus, Microbacterium sp. MA1]; 2-methylcyclopentanone + NH3 + NADH + H+ -> 2-methylcyclopentylamine + NAD+ + H2O [Mycolicibacterium smegmatis, Cystobacter fuscus, Microbacterium sp. MA1]; 3,5-dimethylcyclohexanone + NH3 + NADH + H+ -> 3,5-dimethylcyclohexylamine + NAD+ + H2O [Mycolicibacterium smegmatis, Cystobacter fuscus, Microbacterium sp. MA1]; 3-hydroxybutan-2-one + NH3 + NADH + H+ -> 3-aminobutan-2-ol + NAD+ + H2O [Mycolicibacterium smegmatis, Cystobacter fuscus, Microbacterium sp. MA1]; 3-methylbutan-2-one + NH3 + NADH + H+ -> 3-methylbutan-2-amine + NAD+ + H2O [Mycolicibacterium smegmatis, Cystobacter fuscus, Microbacterium sp. MA1]; 3-methylcyclohexanone + NH3 + NADH + H+ -> 3-methylcyclohexylamine + NAD+ + H2O [Mycolicibacterium smegmatis, Cystobacter fuscus, Microbacterium sp. MA1]; 3-methylcyclopentanone + NH3 + NADH + H+ -> 3-methylcyclopentylamine + NAD+ + H2O [Mycolicibacterium smegmatis, Cystobacter fuscus, Microbacterium sp. MA1]; 4-hydroxybutan-2-one + NH3 + NADH + H+ -> 3-aminobutan-1-ol + NAD+ + H2O [Mycolicibacterium smegmatis, Cystobacter fuscus, Microbacterium sp. MA1]; 4-methylcyclohexanone + NH3 + NADH + H+ -> 4-methylcyclohexylamine + NAD+ + H2O [Mycolicibacterium smegmatis, Cystobacter fuscus, Microbacterium sp. MA1]; benzaldehyde + NH3 + NADH + H+ -> benzylamine + NAD+ + H2O [Mycolicibacterium smegmatis, Cystobacter fuscus, Microbacterium sp. MA1]; but-3-en-2-one + NH3 + NADH + H+ -> but-3-en-2-amine + NAD+ + H2O [Mycolicibacterium smegmatis, Cystobacter fuscus, Microbacterium sp. MA1]; cyclohexanone + methylamine + NADH + H+ -> N-methylcyclohexylamine + NAD+ + H2O [Mycolicibacterium smegmatis, Cystobacter fuscus, Microbacterium sp. MA1]; cyclohexanone + NH3 + NADH + H+ -> cyclohexylamine + NAD+ + H2O [Mycolicibacterium smegmatis, Cystobacter fuscus, Microbacterium sp. MA1]; cyclopentanone + NH3 + NADPH + H+ -> cyclopentylamine + NADP+ + H2O [Mycolicibacterium smegmatis, Cystobacter fuscus, Microbacterium sp. MA1]; hexan-3-one + NH3 + NADH + H+ -> hexan-3-amine + NAD+ + H2O [Mycolicibacterium smegmatis, Cystobacter fuscus, Microbacterium sp. MA1]; isobutanal + methylamine + NADH + H+ -> N,2-dimethylpropan-1-amine + NAD+ + H2O [Mycolicibacterium smegmatis, Cystobacter fuscus, Microbacterium sp. MA1]; isobutanal + NH3 + NADH + H+ -> 2-methylpropan-1-amine + NAD+ + H2O [Mycolicibacterium smegmatis, Cystobacter fuscus, Microbacterium sp. MA1]; pentan-2-one + NH3 + NADH + H+ -> pentan-2-amine + NAD+ + H2O [Mycolicibacterium smegmatis, Cystobacter fuscus, Microbacterium sp. MA1, Cystobacter fuscus DSM 2262]; pentan-3-one + NH3 + NADH + H+ -> pentan-3-amine + NAD+ + H2O [Mycolicibacterium smegmatis, Cystobacter fuscus, Microbacterium sp. MA1]; pentanal + NH3 + NADH + H+ -> n-pentylamine + NAD+ + H2O [Mycolicibacterium smegmatis, Cystobacter fuscus, Microbacterium sp. MA1]
Cofactors: NADH [Petrotoga mobilis]; NADH (specific activities for both cofactors NADH and NADPH are substrate-dependent) [Mycolicibacterium smegmatis, Cystobacter fuscus, Microbacterium sp. MA1]; NADPH (specific activities for both cofactors NADH and NADPH are substrate-dependent) [Mycolicibacterium smegmatis, Cystobacter fuscus, Microbacterium sp. MA1]
Inhibitors (-): 2-methylcyclohexanone [Microbacterium sp. MA1, Mycolicibacterium smegmatis, Petrotoga mobilis]; cyclohexanone (substrate inhibition) [Cystobacter fuscus]; cyclohexanone [Microbacterium sp. MA1, Mycolicibacterium smegmatis, Petrotoga mobilis]; Isobutanal [Microbacterium sp. MA1, Mycolicibacterium smegmatis, Petrotoga mobilis]; NH3 (substrate inhibition) [Cystobacter fuscus]
Ki: 0.41 mM for cyclohexanone (pH 9.5, 23°C) [Mycolicibacterium smegmatis, Microbacterium sp. MA1, Petrotoga mobilis]; 1.99 mM for cyclohexanone (pH 9.5, 23°C) [Cystobacter fuscus]; 2.76 mM for Isobutanal (pH 9.5, 23°C) [Mycolicibacterium smegmatis, Microbacterium sp. MA1, Petrotoga mobilis]; 4.94 mM for 2-methylcyclohexanone (pH 9.5, 23°C) [Mycolicibacterium smegmatis, Microbacterium sp. MA1, Petrotoga mobilis]; 10623 mM for NH3 (pH 9.5, 23°C) [Cystobacter fuscus]
KM: 0.01 mM for NADPH (pH 9.5, 23°C) [Cystobacter fuscus]; 0.025 mM for NADH (wild-type, pH 9.5, 23°C) [Petrotoga mobilis]; 0.06 mM for NADPH (pH 9.5, 23°C) [Mycolicibacterium smegmatis]; 0.06 mM for NADH (pH 9.5, 23°C) [Cystobacter fuscus]; 0.29 mM for NADH (pH 9.5, 23°C) [Mycolicibacterium smegmatis]; 0.326 mM for (2R)-2-amino-4-oxopentanoate (wild-type, pH 9.5, 23°C) [Petrotoga mobilis]; 0.54 mM for Isobutanal (pH 9.5, 23°C) [Cystobacter fuscus]; 0.55 mM for cyclohexanone (pH 9.5, 23°C) [Mycolicibacterium smegmatis]; 0.86 mM for Isobutanal (pH 9.5, 23°C) [Mycolicibacterium smegmatis]; 0.894 mM for (2R)-2-amino-4-oxopentanoate (mutant E102A, pH 9.5, 23°C) [Petrotoga mobilis]; 2.32 mM for 2-methylcyclohexanone (pH 9.5, 23°C) [Mycolicibacterium smegmatis]; 2.47 mM for cyclohexanone (pH 9.5, 23°C) [Cystobacter fuscus]; 98.94 mM for NH3 (pH 9.5, 23°C) [Cystobacter fuscus]; 319.7 mM for NH3 (wild-type, pH 9.5, 23°C) [Petrotoga mobilis]; 392.2 mM for NH3 (pH 9.5, 23°C) [Mycolicibacterium smegmatis]
kcat: 0.04 s-1 for NH3 (pH 9.5, 23°C) [Cystobacter fuscus]; 0.05 s-1 for NADPH (pH 9.5, 23°C) [Cystobacter fuscus]; 0.1 s-1 for NADH (pH 9.5, 23°C) [Cystobacter fuscus]; 0.11 s-1 for Isobutanal (pH 9.5, 23°C) [Cystobacter fuscus]; 0.13 s-1 for cyclohexanone (pH 9.5, 23°C) [Cystobacter fuscus]; 0.28 s-1 for NADPH (pH 9.5, 23°C) [Mycolicibacterium smegmatis]; 0.3 s-1 for NH3 (pH 9.5, 23°C) [Mycolicibacterium smegmatis]; 0.54 s-1 for Isobutanal (pH 9.5, 23°C) [Mycolicibacterium smegmatis]; 0.58 s-1 for NADH (pH 9.5, 23°C) [Mycolicibacterium smegmatis]; 0.61 s-1 for 2-methylcyclohexanone (pH 9.5, 23°C) [Mycolicibacterium smegmatis]; 0.94 s-1 for cyclohexanone (pH 9.5, 23°C) [Mycolicibacterium smegmatis]; 2.5 s-1 for (2R)-2-amino-4-oxopentanoate (mutant E102A, pH 9.5, 23°C) [Petrotoga mobilis]; 37.8 s-1 for NH3 (wild-type, pH 9.5, 23°C) [Petrotoga mobilis]
kcat/KM: 0.0004 mM-1 s-1 for NH3 (pH 9.5, 23°C) [Cystobacter fuscus]; 0.0008 mM-1 s-1 for NH3 (pH 9.5, 23°C) [Mycolicibacterium smegmatis]; 0.054 mM-1 s-1 for cyclohexanone (pH 9.5, 23°C) [Cystobacter fuscus]; 0.118 mM-1 s-1 for NH3 (wild-type, pH 9.5, 23°C) [Petrotoga mobilis]; 0.209 mM-1 s-1 for Isobutanal (pH 9.5, 23°C) [Cystobacter fuscus]; 0.26 mM-1 s-1 for 2-methylcyclohexanone (pH 9.5, 23°C) [Mycolicibacterium smegmatis]; 0.62 mM-1 s-1 for Isobutanal (pH 9.5, 23°C) [Mycolicibacterium smegmatis]; 1.705 mM-1 s-1 for NADH (pH 9.5, 23°C) [Cystobacter fuscus]; 1.72 mM-1 s-1 for cyclohexanone (pH 9.5, 23°C) [Mycolicibacterium smegmatis]; 1.99 mM-1 s-1 for NADH (pH 9.5, 23°C) [Mycolicibacterium smegmatis]; 2.81 mM-1 s-1 for (2R)-2-amino-4-oxopentanoate (mutant E102A, pH 9.5, 23°C) [Petrotoga mobilis]; 4.537 mM-1 s-1 for NADPH (pH 9.5, 23°C) [Cystobacter fuscus]; 4.89 mM-1 s-1 for NADPH (pH 9.5, 23°C) [Mycolicibacterium smegmatis]; 130 mM-1 s-1 for (2R)-2-amino-4-oxopentanoate (wild-type, pH 9.5, 23°C) [Petrotoga mobilis]; 1440 mM-1 s-1 for NADH (wild-type, pH 9.5, 23°C) [Petrotoga mobilis]
Specific activity: 10.1 µmol/min/mg (substrate cyclohexanone, cosubstrate methylamine, pH 9.5, 23°C) [Mycolicibacterium smegmatis]; 16.4 µmol/min/mg (substrate 2-methylbutanal, cosubstrates NH3 and NADPH, pH 9.5, 23°C) [Mycolicibacterium smegmatis]; 18.6 µmol/min/mg (substrate 3-methylbutan-2-one, cosubstrates NH3 and NADPH, pH 9.5, 23°C) [Mycolicibacterium smegmatis]; 19.6 µmol/min/mg (substrate 2-methylcyclohexanone, cosubstrates NH3 and NADPH, pH 9.5, 23°C) [Cystobacter fuscus]; 25.1 µmol/min/mg (substrate cyclohexanone, cosubstrates NH3 and NADPH, pH 9.5, 23°C) [Mycolicibacterium smegmatis]; 25.5 µmol/min/mg (substrate 2-methylcyclohexanone, cosubstrates NH3 and NADPH, pH 9.5, 23°C) [Cystobacter fuscus]; 37.3 µmol/min/mg (substrate 2-methylcyclohexanone, cosubstrates NH3 and NADPH, pH 9.5, 23°C) [Mycolicibacterium smegmatis]; 54.4 µmol/min/mg (substrate 3-methylbutan-2-one, cosubstrates NH3 and NADPH, pH 9.5, 23°C) [Microbacterium sp. MA1]; 60.2 µmol/min/mg (substrate cyclohexanone, cosubstrates NH3 and NADPH, pH 9.5, 23°C) [Cystobacter fuscus]; 73.8 µmol/min/mg (substrate isobutanal, cosubstrates NH3 and NADPH, pH 9.5, 23°C) [Cystobacter fuscus]; 75.2 µmol/min/mg (substrate 2-methylbutanal, cosubstrates NH3 and NADPH, pH 9.5, 23°C) [Mycolicibacterium smegmatis, Microbacterium sp. MA1]; 88.1 µmol/min/mg (substrate isobutanal, cosubstrates NH3 and NADPH, pH 9.5, 23°C) [Mycolicibacterium smegmatis, Microbacterium sp. MA1]; 90.4 µmol/min/mg (substrate cyclohexanone, cosubstrate methylamine, pH 9.5, 23°C) [Microbacterium sp. MA1]; 97.6 µmol/min/mg (substrate 2-methylbutanal, cosubstrates NH3 and NADPH, pH 9.5, 23°C) [Microbacterium sp. MA1]; 104.8 µmol/min/mg (mutant N135V/N163V/R161M/H264L, substrate pentan-2-one, 23°C, pH 9.5) [Petrotoga mobilis]; 109.6 µmol/min/mg (substrate 3-methylbutan-2-one, cosubstrates NH3 and NADPH, pH 9.5, 23°C) [Cystobacter fuscus]; 119.2 µmol/min/mg (substrate isobutanal, cosubstrates NH3 and NADPH, pH 9.5, 23°C) [Mycolicibacterium smegmatis]; 120.6 µmol/min/mg (substrate 3-methylbutan-2-one, cosubstrates NH3 and NADPH, pH 9.5, 23°C) [Cystobacter fuscus]; 129 µmol/min/mg (substrate 3-methylbutan-2-one, cosubstrates NH3 and NADPH, pH 9.5, 23°C) [Mycolicibacterium smegmatis]; 131.6 µmol/min/mg (substrate 2-methylbutanal, cosubstrates NH3 and NADPH, pH 9.5, 23°C) [Cystobacter fuscus]; 144.5 µmol/min/mg (substrate isobutanal, cosubstrate methylamine, pH 9.5, 23°C) [Mycolicibacterium smegmatis]; 159.4 µmol/min/mg (substrate isobutanal, cosubstrates NH3 and NADPH, pH 9.5, 23°C) [Microbacterium sp. MA1]; 175.2 µmol/min/mg (substrate 2-methylcyclohexanone, cosubstrates NH3 andNADPH, pH 9.5, 23°C) [Mycolicibacterium smegmatis]; 196.2 µmol/min/mg (substrate cyclohexanone, cosubstrates NH3 and NADH, pH 9.5, 23°C) [Mycolicibacterium smegmatis]; 233.2 µmol/min/mg (substrate cyclohexanone, cosubstrates NH3 and NADH, pH 9.5, 23°C) [Cystobacter fuscus]; 245.6 µmol/min/mg (substrate 3-methylbutan-2-one, cosubstrates NH3 and NADPH, pH 9.5, 23°C) [Microbacterium sp. MA1]; 252.6 µmol/min/mg (substrate 2-methylcyclohexanone, cosubstrates NH3 and NADPH, pH 9.5, 23°C) [Microbacterium sp. MA1]; 257.7 µmol/min/mg (substrate isobutanal, cosubstrate methylamine, pH 9.5, 23°C) [Cystobacter fuscus]; 337 µmol/min/mg (substrate 2-methylcyclohexanone, cosubstrates NH3 and NADPH, pH 9.5, 23°C) [Microbacterium sp. MA1]; 388.6 µmol/min/mg (substrate cyclohexanone, cosubstrates NH3 and NADPH, pH 9.5, 23°C) [Microbacterium sp. MA1]; 397.9 µmol/min/mg (substrate 2-methylbutanal, cosubstrates NH3 and NADPH, pH 9.5, 23°C) [Cystobacter fuscus]; 614.5 µmol/min/mg (substrate cyclohexanone, cosubstrates NH3 and NADH, pH 9.5, 23°C) [Microbacterium sp. MA1]; 851.3 µmol/min/mg (substrate isobutanal, cosubstrate methylamine, pH 9.5, 23°C) [Microbacterium sp. MA1]; 955 µmol/min/mg (substrate isobutanal, cosubstrates NH3 and NADPH, pH 9.5, 23°C) [Cystobacter fuscus]
Variants: E102A (residue Glu102 is involved in the activation of ammonia, mutation significantly decreases activity) [Petrotoga mobilis]; R161M (mutant gains activity with substrate pentan-2-one) [Petrotoga mobilis]
Crystal structure: structure without substrate but bound to the cofactor NAD+, and a model of the ternary complex with product (2R,4S)-2,4-diaminopentanoate in the closed conformation. The active site features residues Glu102, Val134, Asn135, Arg161, Asn163, Phe168, Val172, Gln176, His197, Ile198, His264, Gln266, Gly299 and Thr303 [Petrotoga mobilis]
Names used: AmDH4 [Petrotoga mobilis]; D187_009359 [Cystobacter fuscus, Microbacterium sp. MA1]; DapB_1 [Mycolicibacterium smegmatis]; Pmob_1166 [Petrotoga mobilis]

Wang,G.; Qu, G.; Li, J.K.; Ma, J.A.; Guo,J.; Miao, Y.; Sun, Z. Data mining of amine dehydrogenases for the synthesis of enantiopure amino alcohols (2020), Catal. Sci. Technol., 10, 5945-5952 .
Organisms: Geobacillus stearothermophilus, Lysinibacillus sphaericus, Sporosarcina psychrophila, Thermoactinomyces intermedius
Protein: ldh (P13154) (ldh (P13154): cf. EC 1.4.1.9) [Geobacillus stearothermophilus]; W7S058 (W7S058: cf. EC 1.4.1.9; CBAM5 W7S058 cf. EC 1.4.1.9) [Lysinibacillus sphaericus]; I0IJU1 (cf. EC 1.4.1.9) [Sporosarcina psychrophila]; ldh (Q60030) (cf. EC 1.4.1.9) [Thermoactinomyces intermedius]
Substrates and products: 1-hydroxy-4-methylpentan-2-one + NH3 + NADH + H+ -> 2-amino-4-methylpentan-1-ol + H2O + NAD+ [Geobacillus stearothermophilus]; 1-hydroxybutan-2-one + NH3 + NAD(P)H + H+ -> (S)-2-aminobutan-1-ol + H2O + NAD(P)+ [Geobacillus stearothermophilus, Lysinibacillus sphaericus, Sporosarcina psychrophila, Thermoactinomyces intermedius]; 1-hydroxybutan-2-one + NH3 + NAD(P)H + H+ -> CBAM5 (S)-2-aminobutan-1-ol + H2O + NAD(P)+ [Lysinibacillus sphaericus]; 1-hydroxyhexan-2-one + NH3 + NADH + H+ -> (S)-2-aminohexan-1-ol + H2O + NAD+ [Geobacillus stearothermophilus]
Crystal structure: homology modeling of structure in complex with NADH. Residue S68 of AmDH forms a hydrogen bond with the substrate hydroxyl group, and there are also hydrophobic interactions between the substrate and the side chains of V116 and L261 [Geobacillus stearothermophilus]
Application: synthesis in the asymmetric amination of a series of structurally different hydroxy ketones, high stereoselectivity (above >99%) is achieved the reduction of aliphatic and aromatic compounds. The aliphatic substrates 1-hydroxy-4-methylpentan-2-one and 1-hydroxyhexan-2-one are aminated with 99% conversions [Geobacillus stearothermophilus]
KM (mM): 1.48 1-hydroxybutan-2-one pH 8.5, 50┬░C [Geobacillus stearothermophilus]; 2.32 1-hydroxybutan-2-one pH 9.0, 55┬░C [Geobacillus stearothermophilus]; 2.42 1-hydroxybutan-2-one pH 8.5, 50┬░C [Sporosarcina psychrophila]; 3.44 1-hydroxybutan-2-one pH 8.5, 55┬░C [Lysinibacillus sphaericus]; 3.64 1-hydroxybutan-2-one pH 8.5, 45┬░C [Thermoactinomyces intermedius]
Temperature Optimum [┬░C]: 45 [Thermoactinomyces intermedius]; 50 [Geobacillus stearothermophilus]; 55 [Geobacillus stearothermophilus, Lysinibacillus sphaericus, Sporosarcina psychrophila]
kcat (1/s): 0.32 1-hydroxybutan-2-one pH 8.5, 45┬░C [Thermoactinomyces intermedius]; 0.74 1-hydroxybutan-2-one pH 8.5, 50┬░C [Sporosarcina psychrophila]; 0.77 1-hydroxybutan-2-one pH 8.5, 50┬░C [Geobacillus stearothermophilus]; 1.52 1-hydroxybutan-2-one pH 8.5, 55┬░C [Lysinibacillus sphaericus]; 1.79 1-hydroxybutan-2-one pH 9.0, 55┬░C [Geobacillus stearothermophilus]
pH Optimum: 8.5 [Geobacillus stearothermophilus, Lysinibacillus sphaericus, Sporosarcina psychrophila, Thermoactinomyces intermedius]; 9 [Geobacillus stearothermophilus]
kcat/KM (1/mM/s): 0.09 1-hydroxybutan-2-one pH 8.5, 45┬░C [Thermoactinomyces intermedius]; 0.31 1-hydroxybutan-2-one pH 8.5, 50┬░C [Sporosarcina psychrophila]; 0.44 1-hydroxybutan-2-one pH 8.5, 55┬░C [Lysinibacillus sphaericus]; 0.52 1-hydroxybutan-2-one pH 8.5, 50┬░C [Geobacillus stearothermophilus]; 0.71 1-hydroxybutan-2-one pH 9.0, 55┬░C [Geobacillus stearothermophilus]